# MICOS complex subunit MIC60
KEGG ortholog K17785
Symbol: IMMT, MIC60

Functional classification:
  KEGG Orthology (KO) > Brite Hierarchies > Protein families: genetic information processing > Mitochondrial biogenesis
  Mitochondrial biogenesis > Mitochondrial protein import machinery > Inner mambrane > MICOS complex
  Mitochondrial biogenesis > Mitochondrial protein import machinery > Inner mambrane > MICOS complex (yeast)
  Mitochondrial biogenesis > Mitochondrial quality control factors > Mitochondrial dynamics > Morphogenesis factors

Genes in model organisms:
  Homo sapiens (human): IMMT
  Mus musculus (house mouse): Immt
  Drosophila melanogaster (fruit fly): Mitofilin
  Caenorhabditis elegans (nematode): immt-1, immt-2
  Saccharomyces cerevisiae (budding yeast): MIC60
  Arabidopsis thaliana (thale cress): AT4G39690
  Rattus norvegicus (rat): Immt
  Danio rerio (zebrafish): immt
  Schizosaccharomyces pombe (fission yeast): mic60
  Oryza sativa japonica (Japanese rice): 4337144

Cross-references:
  COG: COG1196 COG4223
  TC: 9.B.216.1

References:
  Alkhaja AK et al. MINOS1 is a conserved component of mitofilin complexes and required for mitochondrial function and cristae organization. Mol Biol Cell 23:247-57 (2012) doi:10.1091/mbc.E11-09-0774
  von der Malsburg K et al. Dual role of mitofilin in mitochondrial membrane organization and protein biogenesis. Dev Cell 21:694-707 (2011) doi:10.1016/j.devcel.2011.08.026
